Biosynthesis of taromycin A in Saccharomonospora sp. CNQ490

Organism: Saccharomonospora sp. CNQ490 (NCBI taxon 687388)
Biosynthetic class: NRPS, Type I (release by macrolactonization)
Locus: KF301601.1. Evidence linking the locus to the compound: Heterologous expression
Annotation: completeness complete, quality questionable.

Compounds
- taromycin A: C70H91Cl2N17O25, 1639.5749 Da; SMILES O=C(N[C@H](C(N[C@@H](C(N[C@@H](CC(O)=O)C(N[C@H](C(NCC(N[C@H](C(N[C@@H](CC(O)=O)C(N[C@H](C)C(N[C@H](C(NCC(N[C@@H](C(N[C@H](C(N[C@H]1CC(C2=CC=C(Cl)C=C2N)=O)=O)[C@H](C)CC(O)=O)=O)C)=O)=O)CC(O)=O)=O)=O)=O)CCCN)=O)=O)[C@@H](C)OC1=O)=O)=O)CC(N)=O)=O)CC3=CNC4=C3C=CC(Cl)=C4)/C=C/C=C/CCC; bioactivity: antibacterial, surfactant

Genes, in cluster order
- AHH53496.1 (294 aa, + strand): putative sugar kinase. predicted role: biosynthetic, additional
- AHH53497.1 (268 aa, + strand): gluconolaconase
- AHH53498.1 (308 aa, - strand): putative oxidoreductase. predicted role: biosynthetic, additional; domain order PKS_ER
- AHH53499.1 (230 aa, + strand): membrane-associated protein. predicted role: other
- AHH53500.1 (282 aa, - strand): ABC-type multidrug transport system. predicted role: transport
- AHH53501.1 (295 aa, - strand): ABC transporter ATP-binding subunit. predicted role: transport
- AHH53502.1 (579 aa, + strand): acyl-CoA synthetase. predicted role: biosynthetic, additional; domain order CAL_domain
- AHH53503.1 (572 aa, + strand): acyl-CoA dehydrogenase. predicted role: biosynthetic, additional; domains Acyl-CoA_dh_N, Acyl-CoA_dh_M, Acyl-CoA_dh_1
- AHH53504.1 (549 aa, + strand): acyl-CoA dehydrogenase. predicted role: biosynthetic, additional; domains Acyl-CoA_dh_M, Acyl-CoA_dh_1
- AHH53505.1 (87 aa, + strand): acyl carrier protein. predicted role: biosynthetic, additional; domain order ACP
- AHH53506.1 (5773 aa, + strand): non-ribosomal peptide synthetase. predicted role: biosynthetic; domain order Condensation_Starter - AMP-binding - PCP - Condensation_LCL - AMP-binding - PCP - Epimerization - TIGR01720 - Condensation_DCL - AMP-binding - PCP - Condensation_LCL - AMP-binding - PCP - Condensation_LCL - AMP-binding - PCP
- AHH53507.1 (7305 aa, + strand): non-ribosomal peptide synthetase. predicted role: biosynthetic; domain order Condensation_DCL - AMP-binding - PCP - Condensation_LCL - AMP-binding - PCP - Condensation_LCL - AMP-binding - PCP - Epimerization - TIGR01720 - Condensation_DCL - AMP-binding - PCP - Condensation_LCL - AMP-binding - PCP - Condensation_LCL - AMP-binding - PCP - Epimerization - TIGR01720
- AHH53508.1 (2385 aa, + strand): non-ribosomal peptide synthetase. predicted role: biosynthetic; domain order NRPS-COM_Nterm - Condensation_DCL - AMP-binding - PCP - Condensation_LCL - AMP-binding - PCP - Thioesterase
- AHH53509.1 (71 aa, + strand): hypothetical protein. predicted role: biosynthetic, additional
- AHH53510.1 (345 aa, + strand): methyltransferase
- AHH53511.1 (236 aa, + strand): tryptophan 2,3-dioxygenase
- AHH53512.1 (534 aa, + strand): tryptophan halogenase. predicted role: biosynthetic, additional; domains Trp_halogenase, DAO
- AHH53513.1 (178 aa, + strand): flavin reductase. predicted role: biosynthetic, additional
- AHH53514.1 (288 aa, + strand): hypothetical protein. predicted role: biosynthetic, additional
- AHH53515.1 (247 aa, + strand): thioesterase. predicted role: biosynthetic, additional; domain order Thioesterase
- AHH53516.1 (85 aa, + strand): hypothetical protein
- tar19 (AHH53517.1; 980 aa, + strand): transcriptional activator. role: regulation (shown by knock-out)
- AHH53518.1 (982 aa, - strand): luxR family transcriptional regulator. predicted role: regulatory
- AHH53519.1 (222 aa, + strand): O-methyltransferase. predicted role: biosynthetic, additional; domains Methyltransf_3, PCMT
- AHH53520.1 (366 aa, - strand): methoxymalonate biosynthesis protein. predicted role: biosynthetic, additional; domain order FkbH
- AHH53521.1 (370 aa, - strand): acyl-CoA dehydrogenase. predicted role: biosynthetic, additional; domains Acyl-CoA_dh_N, Acyl-CoA_dh_M, Acyl-CoA_dh_1
- AHH53522.1 (94 aa, - strand): acyl carrier protein. predicted role: biosynthetic, additional; domain order PP-binding
- AHH53523.1 (287 aa, - strand): 3-hydroxyacyl-CoA dehydrogenase. predicted role: biosynthetic, additional
- AHH53524.1 (298 aa, + strand): hypothetical protein
- AHH53525.1 (274 aa, - strand): enoyl-CoA hydratase. predicted role: biosynthetic, additional; domain order ECH

Assembly line
Modules named Unk have no recorded position, so they may be out of order or listed twice.
Module Unk01 on AHH53506.1 (NRPS type1): adenylation selecting tryptophan
Module Unk02 on AHH53506.1 (NRPS type1): adenylation selecting aspartic acid
Module Unk03 on AHH53506.1 (NRPS type1): adenylation selecting aspartic acid
Module Unk04 on AHH53506.1 (NRPS type1): adenylation selecting threonine
Module Unk05 on AHH53506.1 (NRPS type1): adenylation selecting glycine
Module Unk06 on AHH53507.1 (NRPS type1): adenylation selecting ornithine
Module Unk07 on AHH53507.1 (NRPS type1): adenylation selecting aspartic acid
Module Unk08 on AHH53507.1 (NRPS type1): adenylation selecting alanine
Module Unk09 on AHH53507.1 (NRPS type1): adenylation selecting aspartic acid
Module Unk10 on AHH53507.1 (NRPS type1): adenylation selecting glycine
Module Unk11 on AHH53507.1 (NRPS type1): adenylation selecting alanine
Module Unk12 on AHH53508.1 (NRPS type1): adenylation selecting glutamic acid
Module Unk13 on AHH53508.1 (NRPS type1): adenylation selecting kynurenine

References: PMID 24449899